Pathway figure: Epithelial–mesenchymal interactions mediated by the Sonic Hedgehog pathway in the gut
Paper: Genetic factors in esophageal atresia, tracheo-esophageal fistula and the VACTERL association: Roles for FOXF1 and the 16q24.1 FOX transcription factor gene cluster, and review of the literature. Charles Shaw-Smith. Eur J Med Genet. 2010 Jan;53(1-3):6-13. PMC2809919, F2
Possible Homo sapiens genes, matched automatically to the figure's text: FOXF1, GLI3, GLI2, SMO, SHH

Caption: Epithelial–mesenchymal interactions mediated by the Sonic Hedgehog pathway in the gut. Sonic hedgehog effects signalling between the epithelial and mesenchymal cell in the gastro-intestinal tract, and acts indirectly upon Foxf1 via its receptors, Smo and Ptch, and Gli transcription factors. The effects of Foxf1 are mediated within the mesenchyme, but there is currently much uncertainty surrounding the identity of the downstream effectors of Foxf1. Shh, Sonic Hedgehog; Ptch, Patched; Smo, Smoothened.
